Transcription factor: NR2F2 (nuclear receptor subfamily 2 group F member 2)
Species: Homo sapiens
Database: OmniPath curated transcription factor targets

Targets, with the resources that list them (11):
- ACADM (acyl-CoA dehydrogenase medium chain): PAZAR; PMID 9580705
- APOA1 (apolipoprotein A1): CollecTRI, DoRothEA, DoRothEA-A, HOCOMOCO, PAZAR, TFe; PMID 9580705
- APOB (apolipoprotein B): CollecTRI, DoRothEA, DoRothEA-A, ExTRI, PAZAR, TFe; PMID 1639815, 9580705
- E2F1 (E2F transcription factor 1): CollecTRI, DoRothEA, TRRUST; PMID 22734039
- HEY1 (hes related family bHLH transcription factor with YRPW motif 1): CollecTRI, DoRothEA, TRRUST; PMID 23345397
- HEY2 (hes related family bHLH transcription factor with YRPW motif 2): ARACNe-GTEx, CollecTRI, DoRothEA, ExTRI, Pavlidis2021, TRRUST; PMID 23345397, 23725765, 23744056
- NTS (neurotensin): CollecTRI, DoRothEA, TRRUST; PMID 21030593
- PKLR (pyruvate kinase L/R): CollecTRI, ExTRI, GEREDB, PAZAR; PMID 10497199, 9580705
- POU5F1 (POU class 5 homeobox 1): CollecTRI, DoRothEA, ExTRI, GEREDB, HOCOMOCO, NTNU.Curated, TRRUST; PMID 23136034, 7823919, 8152920, 8289793
- PPARA (peroxisome proliferator activated receptor alpha): CollecTRI, DoRothEA, DoRothEA-A, GEREDB, HTRI, HTRIdb, TRRUST; PMID 11981036
- TFAP2A (transcription factor AP-2 alpha): CollecTRI, DoRothEA, ExTRI, GEREDB, NTNU.Curated, TRRUST; PMID 20195529
